# ELOA2
Organism: Homo sapiens
Identifier: Q8IYF1
Protein name: Elongin-A2

Regulation collected from pathway and interaction resources:
- Binding partners, no direction known: CALCOCO2 [HPRD, SPIKE; PMID 16189514, 17145710]; CBX5 [HPRD, SPIKE; PMID 16189514, 16713569]; CEP70 [HPRD, SPIKE; PMID 16189514, 17145710]; COIL [HPRD, SPIKE; PMID 16713569]; DVL2 [HPRD, SPIKE; PMID 16189514, 16713569]; KRTAP4-12 [HPRD, SPIKE; PMID 16189514, 16713569]; SOHLH2 [HPRD, SPIKE; PMID 16189514, 17145710]; TRAF2 [HPRD, SPIKE; PMID 16189514, 16713569]; TRIM37 [HPRD, SPIKE; PMID 16189514, 16713569]; ZBTB43 [HPRD, SPIKE; PMID 16189514, 16713569]; ZNF165 [HPRD, SPIKE; PMID 16189514, 16713569]

Intercellular roles and location: intracellular